Danburstotug (USAN)
KEGG drug D12349

Properties
* Formula: C6380H9914N1692O1997S42
* Exact mass: 143529.4501
* Mol weight: 143617.93
* Type: Peptide Monoclonal antibody
* Sequence: (Heavy chain) QMQLVQSGAE VKKPGSSVKV SCKASGGTFS SYAYSWVRQA PGQGLEWMGG IIPSFGTANY AQKFQGRVTI TADESTSTAY MELSSLRSED TAVYYCARGP IVATITPLDY WGQGTLVTVS SASTKGPSVF PLAPSSKSTS GGTAALGCLV KDYFPEPVTV SWNSGALTSG VHTFPAVLQS SGLYSLSSVV TVPSSSLGTQ TYICNVNHKP SNTKVDKKVE PKSCDKTHTC PPCPAPELLG GPSVFLFPPK PKDTLMISRT PEVTCVVVDV SHEDPEVKFN WYVDGVEVHN AKTKPREEQY NSTYRVVSVL TVLHQDWLNG KEYKCKVSNK ALPAPIEKTI SKAKGQPREP QVYTLPPSRD ELTKNQVSLT CLVKGFYPSD IAVEWESNGQ PENNYKTTPP VLDSDGSFFL YSKLTVDKSR WQQGNVFSCS VMHEALHNHY TQKSLSLSPG K (Light chain) SYVLTQPPSV SVAPGKTATI ACGGENIGRK TVHWYQQKPG QAPVLVIYYD SDRPSGIPER FSGSNSGNTA TLTISRVEAG DEADYYCLVW DSSSDHRIFG GGTKLTVLGQ PKAAPSVTLF PPSSEELQAN KATLVCLISD FYPGAVTVAW KADSSPVKAG VETTTPSKQS NNKYAASSYL SLTPEQWKSH RSYSCQVTHE GSTVEKTVAP TECS (Disulfide bridge: H22-H96, H148-H204, H224-L213, H230-H'230, H233-H'233, H265-H325, H371-H429, H'22-H'96, H'148-H'204, H'224-L'213, H'265-H'325, H'371-H'429, L22-L87, L136-L195, L'22-'87, L'136-L'195)

Efficacy
* Antineoplastic, Immune checkpoint inhibitor, Anti-PD-L1 antibody

Targets
* PDL1 (CD274)

Pathways of the targets
* Cell adhesion molecules (hsa04514)
* PD-L1 expression and PD-1 checkpoint pathway in cancer (hsa05235)

Class
* Antineoplastic
* DG02938  Immune checkpoint inhibitor

Classification
* Drug groups > Antineoplastic > DG02938  Immune checkpoint inhibitor
* Target-based classification of drugs > Cell surface molecules and ligands > Other cell surface molecules > Immune checkpoints > PDL1 (CD274)

Cross-references
* CAS: 2307144-65-4
* PubChem: 497620762
